MNXR204678: reaction in the MetaNetX namespace

Reaction: Octanoyl-ACP (n-C8:0ACP) (MNXM1564045) + NADP(+) (MNXM5) = trans-Oct-2-enoyl-[acyl-carrier protein] (MNXM1564111) + NADPH (MNXM738702)
Not balanced or not checked.

The same reaction in each source database:
- VMH EAR80y: Nicotinamide adenine dinucleotide phosphate - reduced + h + trans-Oct-2-enoyl-[acyl-carrier protein] => Nicotinamide adenine dinucleotide phosphate + Octanoyl-ACP (n-C8:0ACP)
